Enzyme: chlordecone reductase
EC 1.1.1.225
Class: Oxidoreductases > Acting on the CH-OH group of donors > With NAD+ or NADP+ as acceptor
Systematic name: chlordecone-alcohol:NADP+ 2-oxidoreductase
Also called: CDR

Reaction
  chlordecone alcohol + NADP+ = chlordecone + NADPH + H+

Reactions in KEGG
  Chlordecone alcohol + NADP+ <=> Chlordecone + NADPH + H+ (R03716)

Substrates
  chlordecone alcohol; NADP+

Products
  chlordecone; NADPH; H+

Comment
  Chlordecone is an organochlorine pesticide.

Orthologs
  3alpha-hydroxysteroid 3-dehydrogenase / chlordecone reductase (AKR1C4, K00037): human AKR1C4

History
  EC 1.1.1.225 created 1989

References
  Molowa DT et al. Purification and characterization of chlordecone reductase from human liver. J Biol Chem 261:12624-7 (1986) PMID:2427522
